DPY19L2P1: innate immunity interactions
Curated in InnateDB. Organism: Homo sapiens.

- APP interacts with DPY19L2P1 (physical association). protein array, PMID 21832049